A KEGG ortholog group

## Functional classification
- KEGG Orthology (KO) > Brite Hierarchies > Protein families: signaling and cellular processes > Transporters
- Transporters > Major facilitator superfamily (MFS) > Organic acid transporters > Metabolite:H+ symporter (MHS) family

This ortholog is MFS transporter, MHS family, alpha-ketoglutarate permease.
KEGG ortholog K03761
Symbol: kgtP

## Genes in model organisms
- Escherichia coli K-12 MG1655: kgtP
- Pseudomonas aeruginosa PAO1: PA5530

## Cross-references
- COG: COG0477
- TC: 2.A.1.6.2

## References
- Seol W and Shatkin AJ. Escherichia coli kgtP encodes an alpha-ketoglutarate transporter. Proc Natl Acad Sci U S A 88:3802-6 (1991) PMID:2053984
